Olfr376 (MGI:MGI:3030210)
GO-CAM causal activity model. Organism: Mus musculus.

Annotated activities:
- Or1e1c acts causally upstream of or within G protein-coupled receptor signaling pathway [sequence alignment: PMID 14611657]
- Or1e1c acts causally upstream of or within sensory perception of smell [sequence alignment: PMID 14611657]
- Or1e1c has olfactory receptor activity [sequence alignment: PMID 14611657]
Other statements:
- Or1e1c (located in membrane) [sequence alignment: PMID 14611657]